A compound

Properties:
Formula: C24H26O8
Exact mass: 442.1628
Mol weight: 442.46

This compound is Mallotochromene.
KEGG compound C09013

Cross-references:
CAS: 98569-62-1
PubChem: 11205
KNApSAcK: C00002434
NIKKAJI: J174.749E
